Regulated operon: yrkPQR
Species: Bacillus subtilis 168
Database: DBTBS 4.1

Genes
Genes Synonyms Direction Genome position Function COG ID
yrkP
- 2704435..2705130 COG0745TK
yrkQ
- 2703150..2704448 COG0642T
yrkR
- 2702688..2703104 COG3223S

Operon evidence: Genome analysis
Reference: Ogura M, et al. (2008)

Promoters

Binding factor Regulation Location Absolute position Binding seq.(cis-element) Experimental evidence
SigA Promoter -50:+10 2705171..2705230 TTAAGATTTACGTAGTATCTTATAACGTACTTATTACTATGAACGATATATAGTAAGGAC Ogura M, et al. (2008): PE

Terminator

Terminator sequence Absolute position Position from stop codon Free energy [kcal/mol] Downstream of
AAATGTCCTAATTGTGAAAGGGAACTGGTACAGATTTTTATAACTCTAT
           >>>>>>>>>    <<<<<<<<<
2702622..2702643
45..66
-9.5
yrkR
